Pathway figure: Drug Target Identification and Elucidation of Natural Inhibitors for Bordetella petrii: An In Silico Study
Paper: Drug Target Identification and Elucidation of Natural Inhibitors for Bordetella petrii: An In Silico Study. Surya Narayan Rath, et al. Genomics Inform. 2016 Dec;14(4):241-254. PMC5287131, F3

Caption: . The lipopolysaccharide biosynthesis pathway of Bordetella petrii explored from Kyoto Encyclopedia of Genes and Genomes (KEGG) [] web server. The key protein lpxD (KEGG ID: Bpet2525) in the pathway highlighted in red color.
